Cycs: innate immunity interactions
Curated in InnateDB. Organism: Mus musculus.

- Cycs interacts with Rptor (physical association; Cycs dna). chromatin immunoprecipitation assays, embryonic fibroblast cell line, PMID 18046414
- Cycs interacts with Yy1 (physical association; Cycs dna). chromatin immunoprecipitation assays, embryonic fibroblast cell line, PMID 18046414